Relations of Homo sapiens GPR174 in Comparative Toxicogenomics Database, through Pathway Commons
This database curates links between chemicals and genes. Its gene-to-gene pairs are inferred by rule, often only because both genes are linked to the same chemical, so the cited papers may not show a direct effect.

GPR174 is affected by Arsenic Trioxide [PMID 27829220]; CGP 52608 [PMID 28238834]; benzo[a]pyrene [PMID 27901495, 30453624]; bis(2-ethylhexyl) phthalate [PMID 31163220]; methyl methanesulfonate [PMID 23649840]; quercitrin [PMID 25193878].
GPR174 is in a complex with RORA.